2-oxobutanoate degradation I

Organism: Homo sapiens
Source: HumanCyc (Pathway Commons 12) PWY-5130

Steps in order:

1. 2-oxobutanoate + coenzyme A + NAD+ → propanoyl-CoA + CO2 + NADH
coenzyme A + NAD+ + 2-oxobutanoate -> NADH + CO2 + propanoyl-CoA
Compartment: cytosol
Catalyst: branched-chain alpha-keto acid dehydrogenase complex
Where:
  propanoyl-CoA = propionyl-CoA
  branched-chain alpha-keto acid dehydrogenase complex = complex of 24 branched-chain alpha-keto acid dehydrogenase complex E2 component subunit (DBT), 24 branched-chain alpha-keto acid dehydrogenase E1 component alpha subunit (BCKDHA), 12 dihydrolipoyl dehydrogenase monomer (DLD), 24 branched-chain alpha-keto acid dehydrogenase E1 component beta subunit (BCKDHB)
References, PMID: 3718468
Leads to: step 2

2. ATP + bicarbonate + propanoyl-CoA → (S)-methylmalonyl-CoA + ADP + phosphate + H+
bicarbonate + ATP + propanoyl-CoA -> (S)-methylmalonyl-CoA + H+ + ADP + phosphate
Compartment: cytosol
Catalyst: propionyl-CoA carboxylase (EC 6.4.1.3)
Where:
  propionyl-CoA carboxylase = complex of Propionyl-CoA carboxylase alpha chain, mitochondrial (PCCA), Propionyl-CoA carboxylase beta chain, mitochondrial (PCCB)
Leads to: step 3

3. (S)-methylmalonyl-CoA → (R)-methylmalonyl-CoA
(S)-methylmalonyl-CoA -> (R)-methylmalonyl-CoA
Compartment: cytosol
Catalyst: Methylmalonyl-CoA epimerase, mitochondrial (MCEE) (EC 5.1.99.1)
Leads to: step 4

4. (R)-methylmalonyl-CoA → succinyl-CoA
(R)-methylmalonyl-CoA -> succinyl-CoA
Compartment: cytosol
Catalyst: MCM (MMUT) [mitochondrion] (EC 5.4.99.2)

Members (8): BCKDHA, BCKDHB, DBT, DLD, MCEE, MMUT, PCCA, PCCB